Possible Homo sapiens genes, matched automatically to the figure's text: MAPK9, MAP2K4, FOS, TNF, TRAF6, MYD88, JUN, IL6, IRAK4, CHUK, IKBKB, IKBKG, RELA, PPP2CA, IFNGR1, IFNGR2, PPP2CB, NOS2, PPP2R2A, PPP2R2B, PPP2R2D, C3, GNAI1, TGFBI, CALR, ACE, GNAQ, BDKRB2, GNAI3, GNAI2, PLCB4, GNA15, TGFB2, TGFB3, PLCB3, GNAS, PIK3CA, AKT2, AKT3, TGFBR1, TGFBR2, SMAD2, CFLAR, FAS, FADD, CASP8, IFNG, CD3E, CD247, CD3D

Caption: Regulated genes within the Chagas disease KEGG-constructed pathway [52]
Paper: Low-Salt Diet Regulates the Metabolic and Signal Transduction Genomic Fabrics, and Remodels the Cardiac Normal and Chronic Pathological Pathways. Dumitru A. Iacobas, et al. Curr Issues Mol Biol. 2024 Mar;46(3). PMC10969083, F6
Pathway figure: Low-Salt Diet Regulates the Metabolic and Signal Transduction Genomic Fabrics, and Remodels the Cardiac Normal and Chronic Pathological Pathways
